Organism: Homo sapiens

Regulation collected from pathway and interaction resources:
1. Binding partners, no direction known: HAP1 [HPRD, SPIKE; PMID 16169070, 16713569]; IMMT [HPRD, SPIKE; PMID 16169070, 16713569]; SH3GL3 [HPRD, SPIKE; PMID 16169070, 16713569]

Intercellular roles and location: intracellular, transmembrane

Target: RER1
Identifier: O15258
Protein name: Protein RER1